Reaction: arsenate:(acceptor) oxidoreductase
KEGG reaction R05752

Equation:
Arsenite + Acceptor <=> Arsenate ion + Reduced acceptor

Compounds:
Acceptor (C00028)
Reduced acceptor (C00030)
Arsenite (C06697, AsO3)
Arsenate ion (C11215, AsO4)

Enzymes:
1.97.1.7 Transferred to (EC 1.20.99.1)

Cross-references:
RHEA: 18452
